neosartoricin biosynthetic gene cluster (FunBGCs FBGC00227)

Organism: Neosartorya fischeri NRRL 181
Core enzymes: NR-PKS, PT (DMATS)

Genes, in cluster order
- nscF (NFIA_112210; EAW20697.1; 495 aa, -): acetyltransferase NscF
- nscE (NFIA_112220; EAW20698.1; 315 aa, +): short-chain dehydrogenase/reductase NscE
- nscD (NFIA_112230; EAW20699.1; 454 aa, -): DMATS-type prenyltransferase NscD
- nscA (NFIA_112240; EAW20700.1; 1794 aa, +): polyketide synthase NscA
- nscC (NFIA_112250; EAW20701.1; 408 aa, +): FAD-dependent monooxygenase NscC
- nscR (NFIA_112260; EAW20702.1; 799 aa, +): transcription factor NscR
- nscB (NFIA_112270; EAW20703.1; 328 aa, +): metallo-beta-lactamase-like thioesterase NscB

References: PMID 23368997, doi:10.1021/ol303435y